prolinedithiocarbamate
Rattus norvegicus, Comparative Toxicogenomics Database, MeSH C066229

Prolinedithiocarbamate results in decreased activity of protein:
- Ptgs2 (PMID 11159707)

Interactions in context:
- prolinedithiocarbamate inhibits the reaction [IL1B protein inhibits the reaction [perfluoro-n-nonanoic acid results in increased expression of ACOT1 mRNA]] (PMID 22648072)
- prolinedithiocarbamate inhibits the reaction [TNF protein inhibits the reaction [perfluoro-n-nonanoic acid results in increased expression of ACOT1 mRNA]] (PMID 22648072)
- prolinedithiocarbamate inhibits the reaction [IL1B protein inhibits the reaction [perfluoro-n-nonanoic acid results in increased expression of ACOT2 mRNA]] (PMID 22648072)
- prolinedithiocarbamate inhibits the reaction [TNF protein inhibits the reaction [perfluoro-n-nonanoic acid results in increased expression of ACOT2 mRNA]] (PMID 22648072)
- prolinedithiocarbamate inhibits the reaction [Streptozocin results in increased expression of CCL2 mRNA] (PMID 15284299)
- prolinedithiocarbamate inhibits the reaction [Paraquat results in increased expression of CCN2 mRNA] (PMID 23433149)
- prolinedithiocarbamate inhibits the reaction [Paraquat results in increased expression of CCN2 protein] (PMID 23433149)
- prolinedithiocarbamate inhibits the reaction [IL1B protein inhibits the reaction [perfluoro-n-nonanoic acid results in increased expression of CPT1A mRNA]] (PMID 22648072)
- prolinedithiocarbamate inhibits the reaction [TNF protein inhibits the reaction [perfluoro-n-nonanoic acid results in increased expression of CPT1A mRNA]] (PMID 22648072)
- prolinedithiocarbamate inhibits the reaction [Paraquat results in increased expression of FN1 mRNA] (PMID 23803522)
- prolinedithiocarbamate inhibits the reaction [Aldosterone results in increased expression of IL18 mRNA] (PMID 18660453)
- prolinedithiocarbamate inhibits the reaction [Glucose results in increased secretion of IL1B protein] (PMID 30031708)
- prolinedithiocarbamate inhibits the reaction [IL1B protein inhibits the reaction [perfluoro-n-nonanoic acid results in increased expression of PPARA mRNA]] (PMID 22648072)
- Dexmedetomidine promotes the reaction [prolinedithiocarbamate inhibits the reaction [Lipopolysaccharides results in increased expression of IL6 protein]] (PMID 29723264)
- prolinedithiocarbamate inhibits the reaction [Glucose results in increased secretion of IL6 protein] (PMID 30031708)
- prolinedithiocarbamate inhibits the reaction [Lipopolysaccharides results in increased expression of IL6 protein] (PMID 29723264)
- prolinedithiocarbamate inhibits the reaction [Oxygen deficiency results in increased expression of IL6 mRNA] (PMID 23082119)
- prolinedithiocarbamate inhibits the reaction [Soot results in increased secretion of IL6 protein] (PMID 19782127)
- prolinedithiocarbamate promotes the reaction [Dexmedetomidine inhibits the reaction [Lipopolysaccharides results in increased expression of IL6 protein]] (PMID 29723264)
- prolinedithiocarbamate inhibits the reaction [Particulate Matter results in increased phosphorylation of MAPK1 protein] (PMID 17645304)
- prolinedithiocarbamate inhibits the reaction [Vehicle Emissions results in increased phosphorylation of MAPK1 protein] (PMID 17645304)
- prolinedithiocarbamate inhibits the reaction [Particulate Matter results in increased phosphorylation of MAPK3 protein] (PMID 17645304)
- prolinedithiocarbamate inhibits the reaction [Vehicle Emissions results in increased phosphorylation of MAPK3 protein] (PMID 17645304)
- prolinedithiocarbamate inhibits the reaction [Epirubicin results in decreased expression of and results in increased phosphorylation of NFKBIA protein] (PMID 29505745)
- prolinedithiocarbamate inhibits the reaction [Glucose results in decreased expression of NFKBIA protein] (PMID 23376009)
- prolinedithiocarbamate inhibits the reaction [Glucose results in increased expression of NLRP3 protein] (PMID 30031708)
- prolinedithiocarbamate inhibits the reaction [Lipopolysaccharides promotes the reaction [Oxygen deficiency results in decreased expression of OCLN protein]] (PMID 23082119)
- prolinedithiocarbamate inhibits the reaction [Oxygen deficiency results in decreased expression of OCLN protein] (PMID 23082119)
- prolinedithiocarbamate inhibits the reaction [TNF protein inhibits the reaction [perfluoro-n-nonanoic acid results in increased expression of PPARA mRNA]] (PMID 22648072)
- [prolinedithiocarbamate co-treated with Dexamethasone] results in decreased activity of PTGS2 protein (PMID 11159707)
- prolinedithiocarbamate inhibits the reaction [Aldosterone results in increased activity of RELA protein] (PMID 18660453)
- prolinedithiocarbamate inhibits the reaction [Epirubicin results in increased phosphorylation of RELA protein] (PMID 29505745)
- prolinedithiocarbamate inhibits the reaction [Glucose affects the localization of RELA protein] (PMID 23376009)
- prolinedithiocarbamate inhibits the reaction [Lipopolysaccharides promotes the reaction [Oxygen deficiency results in increased expression of RELA protein]] (PMID 23082119)
- prolinedithiocarbamate inhibits the reaction [Oxygen deficiency results in increased expression of RELA protein] (PMID 23082119)
- prolinedithiocarbamate inhibits the reaction [Lipopolysaccharides promotes the reaction [Oxygen deficiency results in increased expression of TLR4 mRNA]] (PMID 23082119)
- prolinedithiocarbamate inhibits the reaction [Oxygen deficiency results in increased expression of TLR4 mRNA] (PMID 23082119)
- prolinedithiocarbamate inhibits the reaction [Tobacco Smoke Pollution results in increased expression of TLR4 protein] (PMID 24612634)
- prolinedithiocarbamate promotes the reaction [15-deoxyprostaglandin J2 inhibits the reaction [Tobacco Smoke Pollution results in increased expression of TLR4 protein]] (PMID 24612634)
- prolinedithiocarbamate promotes the reaction [Rosiglitazone inhibits the reaction [Tobacco Smoke Pollution results in increased expression of TLR4 protein]] (PMID 24612634)
- Dexmedetomidine promotes the reaction [prolinedithiocarbamate inhibits the reaction [Lipopolysaccharides results in increased expression of TNF protein]] (PMID 29723264)
- prolinedithiocarbamate inhibits the reaction [Glucose results in increased secretion of TNF protein] (PMID 30031708)
- prolinedithiocarbamate inhibits the reaction [Lipopolysaccharides results in increased expression of TNF protein] (PMID 29723264)
- prolinedithiocarbamate inhibits the reaction [Oxygen deficiency results in increased expression of TNF mRNA] (PMID 23082119)
- prolinedithiocarbamate promotes the reaction [Dexmedetomidine inhibits the reaction [Lipopolysaccharides results in increased expression of TNF protein]] (PMID 29723264)

Effects on cell and tissue processes:
- prolinedithiocarbamate promotes the reaction [Cocaine results in increased apoptotic process], in PC12 Cells (PMID 19183502)
- prolinedithiocarbamate inhibits the reaction [Glucose results in increased cell population proliferation], in Mesangial Cells, Cell Line (PMID 30031708)
- prolinedithiocarbamate inhibits the reaction [Particulate Matter results in increased cell population proliferation], in Muscle, Smooth, Vascular, Cells, Cultured (PMID 17645304)
- prolinedithiocarbamate inhibits the reaction [Vehicle Emissions results in increased cell population proliferation], in Muscle, Smooth, Vascular, Cells, Cultured (PMID 17645304)
- prolinedithiocarbamate inhibits the reaction [Glucose results in increased lipid catabolic process], in Mesangial Cells, Cell Line (PMID 30031708)
- prolinedithiocarbamate inhibits the reaction [Glucose results in increased positive regulation of NIK/NF-kappaB signaling], in Mesangial Cells, Cells, Cultured (PMID 23376009)
- prolinedithiocarbamate inhibits the reaction [Glucose results in increased protein import into nucleus], in Mesangial Cells, Cells, Cultured (PMID 23376009)
- prolinedithiocarbamate inhibits the reaction [Glucose results in increased reactive oxygen species biosynthetic process], in Mesangial Cells, Cell Line (PMID 30031708)
- prolinedithiocarbamate inhibits the reaction [Glucose results in decreased superoxide dismutase activity], in Mesangial Cells, Cell Line (PMID 30031708)
